# Lrp6-Pth-Pth1r complex

Organism: Rattus norvegicus
Source: CORUM
Cell line: UMR-106 cells
Purification: coimmunoprecipitation; fluorescent resonance energy transfer
Reference: PMID 18981475

The authors found that PTH activates beta-catenin signaling in osteoblasts both in vitro and in vivo by sharing of a coreceptor with Wnt; however, PTH signal acts in a distinct manner from that of the canonical Wnt signaling pathway in that LRP6 forms a complex with PTH and PTH1R. The ternary complex promoted phosphorylation of LRP6, which recruits axin from the cytoplasma, and induces beta-catenin stabilization.

Subunits (3):
- Lrp6 (LDL receptor related protein 6): Low-density lipoprotein receptor-related protein
- Pth (parathyroid hormone): Parathyroid hormone
- Pth1r (parathyroid hormone 1 receptor): Parathyroid hormone/parathyroid hormone-related peptide receptor

Functions: cell surface receptor signaling pathway involved in cell-cell signaling; plasma membrane
